IDI2 (isopentenyl-diphosphate delta isomerase 2)
Signalling relations curated in SPIKE. Organism: Homo sapiens.

- Interacts with: BCL6 (Y2H) [PMID 17145710]